A KEGG ortholog group

Reactions catalysed
* (S)-3-Hydroxybutanoyl-CoA + NAD+ <=> Acetoacetyl-CoA + NADH + H+ (R01975)
* (S)-3-Hydroxybutanoyl-CoA <=> Crotonoyl-CoA + H2O (R03026)
* (S)-3-Hydroxydodecanoyl-CoA <=> 2-trans-Dodecenoyl-CoA + H2O (R04170)
* (S)-3-Hydroxyhexadecanoyl-CoA + NAD+ <=> 3-Oxopalmitoyl-CoA + NADH + H+ (R04737)
* (S)-3-Hydroxyhexadecanoyl-CoA <=> trans-Hexadec-2-enoyl-CoA + H2O (R04738)
* (S)-3-Hydroxytetradecanoyl-CoA + NAD+ <=> 3-Oxotetradecanoyl-CoA + NADH (R04739)
* (S)-3-Hydroxytetradecanoyl-CoA <=> trans-Tetradec-2-enoyl-CoA + H2O (R04740)
* (S)-3-Hydroxydodecanoyl-CoA + NAD+ <=> 3-Oxododecanoyl-CoA + NADH + H+ (R04741)
* (S)-Hydroxydecanoyl-CoA + NAD+ <=> 3-Oxodecanoyl-CoA + NADH + H+ (R04743)
* (S)-Hydroxydecanoyl-CoA <=> trans-Dec-2-enoyl-CoA + H2O (R04744)
* (S)-3-Hydroxyoctanoyl-CoA + NAD+ <=> 3-Oxooctanoyl-CoA + NADH + H+ (R04745)
* (S)-3-Hydroxyoctanoyl-CoA <=> trans-Oct-2-enoyl-CoA + H2O (R04746)
* (S)-Hydroxyhexanoyl-CoA + NAD+ <=> 3-Oxohexanoyl-CoA + NADH + H+ (R04748)
* (S)-Hydroxyhexanoyl-CoA <=> trans-Hex-2-enoyl-CoA + H2O (R04749)
* 3-Hydroxy-OPC8-CoA <=> trans-2-Enoyl-OPC8-CoA + H2O (R07889)
* 3-Hydroxy-OPC8-CoA + NAD+ <=> 3-Oxo-OPC8-CoA + NADH + H+ (R07890)
* 3-Hydroxy-OPC6-CoA <=> trans-2-Enoyl-OPC6-CoA + H2O (R07893)
* 3-Hydroxy-OPC6-CoA + NAD+ <=> 3-Oxo-OPC6-CoA + NADH + H+ (R07894)
* 3-Hydroxy-OPC4-CoA <=> trans-2-Enoyl-OPC4-CoA + H2O (R07897)
* 3-Hydroxy-OPC4-CoA + NAD+ <=> 3-Oxo-OPC4-CoA + NADH + H+ (R07898)

Pathways
* Fatty acid degradation (map00071)
* alpha-Linolenic acid metabolism (map00592)
* Metabolic pathways (map01100)
* Biosynthesis of secondary metabolites (map01110)
* Fatty acid metabolism (map01212)

Modules
* beta-Oxidation (M00087)
* Jasmonic acid biosynthesis (M00113)

Functional classification
* Enzymes > 1. Oxidoreductases > 1.1  Acting on the CH-OH group of donors > 1.1.1  With NAD+ or NADP+ as acceptor > 1.1.1.35  3-hydroxyacyl-CoA dehydrogenase
* Enzymes > 1. Oxidoreductases > 1.1  Acting on the CH-OH group of donors > 1.1.1  With NAD+ or NADP+ as acceptor > 1.1.1.211  long-chain-3-hydroxyacyl-CoA dehydrogenase
* Enzymes > 4. Lyases > 4.2  Carbon-oxygen lyases > 4.2.1  Hydro-lyases > 4.2.1.17  enoyl-CoA hydratase

Name of this ortholog: enoyl-CoA hydratase/3-hydroxyacyl-CoA dehydrogenase
KEGG ortholog K10527
Symbol: MFP2
EC: 4.2.1.17, 1.1.1.35, 1.1.1.211

Genes in model organisms
* Arabidopsis thaliana (thale cress): MFP2, AIM1
* Oryza sativa japonica (Japanese rice): 4326503, MFP, 4337848, 4338541

References
* Richmond TA and Bleecker AB. A defect in beta-oxidation causes abnormal inflorescence development in Arabidopsis. Plant Cell 11:1911-24 (1999) doi:10.1105/tpc.11.10.1911
* Arent S et al. The multifunctional protein in peroxisomal beta-oxidation: structure and substrate specificity of the Arabidopsis thaliana protein MFP2. J Biol Chem 285:24066-77 (2010) doi:10.1074/jbc.M110.106005
